Subunit: PPM1G
Organism: Homo sapiens

Complexes listed under this subunit:
- HT_DM_Cluster442: PPM1G, IPO8, IPO7 [Compleat; PMID 22036573]
- HT_SC_Cluster149: PPM1G, PPM1B, PPM1A, AANAT, PPM1N [Compleat]